Ortholog: proteasome accessory factor B
KEGG ortholog K13572
Symbol: pafB

Functional classification:
- KEGG Orthology (KO) > Brite Hierarchies > Protein families: genetic information processing > Proteasome
- Proteasome > Prokaryotic proteasome > Bacterial regulatory particles

Genes in model organisms:
- Mycobacterium tuberculosis H37Rv: pafB

Cross-references:
- COG: COG2378

References:
- Festa RA et al. Characterization of the proteasome accessory factor (paf) operon in Mycobacterium tuberculosis. J Bacteriol 189:3044-50 (2007) doi:10.1128/JB.01597-06
